VTCN1 (Homo sapiens): relations recorded in Comparative Toxicogenomics Database
This database curates links between chemicals and genes. Its gene-to-gene pairs are inferred by rule, often only because both genes are linked to the same chemical, so the cited papers may not show a direct effect.

VTCN1 has its expression controlled by NOG [PMID 27188386]; TGFB1 [PMID 30165855].
VTCN1 is affected by 14-Deoxy-11,12-didehydroandrographolide [PMID 22101062]; 17alpha-ethynylestradiol [PMID 20170705]; 17beta-estradiol [PMID 19619570, 30165855]; 2,3,7,8-tetrachlorodibenzodioxine [PMID 19619570, 22903824, 32109520]; Delta(9)-tetrahydrocannabinol [PMID 29691375]; N(alpha)-methyl-L-tryptophan [PMID 31054353]; N-Nitrosopyrrolidine [PMID 32234424]; Silver [PMID 28959546]; all-trans-retinoic acid [PMID 16249480, 21934132]; benzo[a]pyrene [PMID 27901495, 30157460, 35870112]; bis(2-ethylhexyl) phthalate [PMID 31163220]; bisphenol A [PMID 20170705]; cadmium atom [PMID 29741670]; cadmium dichloride [PMID 25596134]; calcitriol [PMID 26485663]; chloroacetaldehyde [PMID 25596134]; cidofovir anhydrous [PMID 25596134]; clodronic acid [PMID 25596134]; cyclosporin A [PMID 25596134, 27989131]; dioxygen [PMID 25596134]; dorsomorphin [PMID 27188386]; indometacin [PMID 24737281]; methotrexate [PMID 24449571]; nickel atom [PMID 24768652, 25583101]; phenylmercury acetate [PMID 26272509, 27188386].
VTCN1 is affected by progesterone [PMID 21540246]; propanal [PMID 26079696]; silicon dioxide [PMID 25895662]; trichostatin A [PMID 24935251]; triclosan [PMID 30510588]; valproic acid [PMID 23179753, 24383497, 26272509, 27188386]; zoledronic acid [PMID 24714768, 25596134].